# T-box(Trp) regulon

Organism: Clostridium acetobutylicum ATCC 824
Source: RegPrecise 3
Regulator type: RNA regulatory element
Size: 9 genes in 3 operons
Method: comparative genomics reconstruction; positions are relative to the first gene's start codon

Regulated operons:
Operon trpS
  Element: TAAAATCGATGAGAA... at -279 (score 95.3)
  trpS (CAC0626): Tryptophanyl-tRNA synthetase (EC 6.1.1.2) ## proteobacterial type
Operon trpE-trpG-trpD-trpC-trpF-trpB-trpA
  Element: ATACAAGTCTGTGAA... at -395 (score 100.4)
  trpE (CAC3163): Anthranilate synthase, aminase component (EC 4.1.3.27) # TrpAa
  trpG (CAC3162): Anthranilate synthase, amidotransferase component (EC 4.1.3.27) @ Para-aminobenzoate synthase, amidotransferase component (EC 2.6.1.85) # TrpAb@PabAb
  trpD (CAC3161): Anthranilate phosphoribosyltransferase (EC 2.4.2.18)
  trpC (CAC3160): Indole-3-glycerol phosphate synthase (EC 4.1.1.48)
  trpF (CAC3159): Phosphoribosylanthranilate isomerase (EC 5.3.1.24)
  trpB (CAC3158): Tryptophan synthase beta chain (EC 4.2.1.20)
  trpA (CAC3157): Tryptophan synthase alpha chain (EC 4.2.1.20)
Operon trpP
  Element: TAAATCCTTTGATAA... at -382 (score 109.4)
  trpP (CAC3617): Substrate-specific component TrpP of tryptophan ECF transporter

Biological process: Amino acid metabolism
Effector: Trp-tRNA
Regulator family: RF00230
Regulog: T-box(Trp) - Clostridiaceae
